SAGA complex
Organism: Saccharomyces cerevisiae S288C
Source: CYC2008 curated catalogue

Subunits:
1. ADA2
2. CHD1
3. GCN5
4. HFI1
5. NGG1
6. SGF11
7. SGF29
8. SGF73
9. SPT20
10. SPT3
11. SPT7
12. SPT8
13. SUS1
14. TAF10
15. TAF12
16. TAF5
17. TAF6
18. TAF9
19. TRA1
20. UBP8

Method: Affinity Capture-MS
References: PMID 15506919